Type: protein
Organism: Homo sapiens

Targets:
1. [this protein] up-regulates the activity of PKA (protein family) by relocalization. PMID 14657015
2. [this protein] up-regulates the activity of PKC (protein family) by relocalization. PMID 14657015
3. [this protein] up-regulates the activity of PRKACA by relocalization. PMID 14657015
4. [this protein] up-regulates the activity of PRKCA by relocalization. PMID 14657015

Regulator: AKAP12
Identifier: Q02952
Protein name: A-kinase anchor protein 12